MNXR173152: D-Galactose:NADP+ 1-oxidoreductase

Reaction: beta-D-galactose (MNXM112) + NADP(+) (MNXM5) = H(+) (MNXM1) + D-galactono-1,5-lactone (MNXM2655) + NADPH (MNXM738702)
Mass and charge balanced.
Compounds:
- beta-D-galactose (MNXM112; chebi:27667), C6H12O6, charge 0, SMILES OC[C@H]1O[C@@H](O)[C@H](O)[C@@H](O)[C@H]1O
- NADP(+) (MNXM5; chebi:58349), C21H25N7O17P3, charge -3, SMILES NC(=O)C1=CC=C[N+]([C@@H]2O[C@H](COP(=O)([O-])OP(=O)([O-])OC[C@H]3O[C@@H](N4C=NC5=C4N=CN=C5N)[C@H](OP(=O)([O-])[O-])[C@@H]3O)[C@@H](O)[C@H]2O)=C1
- H(+) (MNXM1; mnx:PROTON), H, charge 1, SMILES [H+]
- D-galactono-1,5-lactone (MNXM2655; chebi:15945), C6H10O6, charge 0, SMILES O=C1O[C@H](CO)[C@H](O)[C@H](O)[C@H]1O
- NADPH (MNXM738702; chebi:57783), C21H26N7O17P3, charge -4, SMILES NC(=O)C1=CN([C@@H]2O[C@H](COP(=O)([O-])OP(=O)([O-])OC[C@H]3O[C@@H](N4C=NC5=C4N=CN=C5N)[C@H](OP(=O)([O-])[O-])[C@@H]3O)[C@@H](O)[C@H]2O)C=CC1
EC numbers: 1.1.1.120 (galactose 1-dehydrogenase (NADP(+)))

The same reaction in each source database:
- ModelSEED rxn15128 (D-Galactose:NADP+ 1-oxidoreductase; R01096): NADP + beta D-Galactose = NADPH + H+ + D-Galactono-1,5-lactone
